# fibroblast growth factor 2 (FGF2)
Organism: Homo sapiens

Receptors in cell-cell communication lists:
1. FGFR1-4: listed by Kirouac 2010